Glycine biosynthesis in Borrelia turicatae (strain 91E135)

Class: Amino-acid biosynthesis

Sub-pathway: glycine from L-serine
Step 1 of 1: Serine hydroxymethyltransferase, gene glyA (BT0601), UniProt A1R032, EC 2.1.2.1
  (6R)-5,10-methylene-5,6,7,8-tetrahydrofolate + glycine + H2O = (6S)-5,6,7,8-tetrahydrofolate + L-serine [RHEA:15481]
  Cofactors: pyridoxal 5'-phosphate
  Location: Cytoplasm
  Evidence for the pathway: by sequence model
